Reaction: (R)-3-hydroxy-cis-dodec-5-enoyl-[acyl-carrier protein] + NADP(+) = 3-oxo-cis-dodec-5-enoyl-[acyl-carrier protein] + NADPH
Not balanced or not checked.
Compounds:
- (R)-3-hydroxy-cis-dodec-5-enoyl-[acyl-carrier protein] (MNXM5389; biggM:3hcddec5eACP), C23H41N2O9PS*, charge -1, SMILES [*]OP(=O)([O-])OCC(C)(C)C(O)C(=O)NCCC(=O)NCCSC(=O)CC(O)CC=CCCCCCC
- NADP(+) (MNXM5; chebi:58349), C21H25N7O17P3, charge -3, SMILES NC(=O)C1=CC=C[N+]([C@@H]2O[C@H](COP(=O)([O-])OP(=O)([O-])OC[C@H]3O[C@@H](N4C=NC5=C4N=CN=C5N)[C@H](OP(=O)([O-])[O-])[C@@H]3O)[C@@H](O)[C@H]2O)=C1
- 3-oxo-cis-dodec-5-enoyl-[acyl-carrier protein] (MNXM6837; biggM:3ocddec5eACP), C23H39N2O9PS*, charge -1, SMILES [*]OP(=O)([O-])OCC(C)(C)C(O)C(=O)NCCC(=O)NCCSC(=O)CC(=O)CC=CCCCCCC
- NADPH (MNXM738702; chebi:57783), C21H26N7O17P3, charge -4, SMILES NC(=O)C1=CN([C@@H]2O[C@H](COP(=O)([O-])OP(=O)([O-])OC[C@H]3O[C@@H](N4C=NC5=C4N=CN=C5N)[C@H](OP(=O)([O-])[O-])[C@@H]3O)[C@@H](O)[C@H]2O)C=CC1

The same reaction in each source database:
- BiGG: (R)-3-hydroxy-cis-dodec-5-enoyl-[acyl-carrier protein] + Nicotinamide adenine dinucleotide phosphate = 3-oxo-cis-dodec-5-enoyl-[acyl-carrier protein] + H+ + Nicotinamide adenine dinucleotide phosphate - reduced
- ModelSEED: NADPH + H+ + 3-oxo-cis-dodec-5-enoyl-[acyl-carrier protein] = NADP + (R)-3-hydroxy-cis-dodec-5-enoyl-[acyl-carrier protein]

Names: 3-oxoacyl-[acyl-carrier-protein] reductase (n-C12:1); 3OAR121; 3-oxoacyl-[acyl-carrier-protein] reductase
EC numbers: 1.1.1.100 (3-oxoacyl-[acyl-carrier-protein] reductase)
Source identifiers: BiGG 3OAR121, ModelSEED rxn07987
MetaNetX MNXR94943
